Relations of Homo sapiens EXOSC5 in Comparative Toxicogenomics Database, through Pathway Commons
Pathway Commons computed the links between genes from records about chemicals. Many just mean that two genes share a chemical or a treatment in the cited papers.

EXOSC5 has its expression controlled by FGF2 [PMID 37664457].
EXOSC5 has its state changed by ABCC1 [PMID 12018890, 23052202, 26598702]; AQP9 [PMID 15336539, 16968895, 19100828, 23563754, 25953102, 26598702]; CSF3 [PMID 22940758, 26598702]; OGA; SLC2A1 [PMID 17064664, 26598702].
EXOSC5 is affected by 5-aza-2'-deoxycytidine [PMID 23300844]; Arsenic [PMID 25304211]; Arsenic Trioxide [PMID 26598702]; CGP 52608 [PMID 28238834]; FR900359 [PMID 37730182]; Resveratrol [PMID 23557933]; acrolein [PMID 32699268]; acrylamide [PMID 32763439]; all-trans-retinoic acid [PMID 23724009]; alpha-pinene [PMID 32699268]; azoxystrobin [PMID 33512557]; bisphenol A [PMID 33376534]; butan-1-ol [PMID 29432896]; cisplatin [PMID 23300844]; cobalt dichloride [PMID 19376846]; copper(II) sulfate [PMID 19549813]; cyclosporin A [PMID 20106945, 27989131]; enzyme inhibitor [PMID 23301498]; ethyl methanesulfonate [PMID 23649840]; ivermectin [PMID 32959892]; methyl methanesulfonate [PMID 23649840]; mifepristone [PMID 17584828]; ozone [PMID 32699268]; paraquat [PMID 35182771]; perfluorononanoic acid [PMID 32588087].
EXOSC5 is affected by perfluorooctane-1-sulfonic acid [PMID 36864359]; rotenone [PMID 33512557]; silicon dioxide [PMID 25351596]; sodium arsenite [PMID 33939924]; tunicamycin [PMID 29453283]; urethane [PMID 28818685]; valproic acid [PMID 25979313]; volatile organic compound [PMID 32699268].
EXOSC5 is in a complex with CAPRIN1; RORA.